Organism: Homo sapiens
Source: miRTarBase
Content: experimentally tested microRNA to target interactions; genes are those of the organism named

Weak evidence from HITS-CLIP, PMID 19536157 (2):
- PCDH17 (protocadherin 17)
- MRO (maestro)

Weak evidence from HITS-CLIP, PMID 23313552 (2):
- CGAS (cyclic GMP-AMP synthase)
- PARP2 (poly(ADP-ribose) polymerase 2)

Weak evidence from HITS-CLIP, PMID 23824327 (1):
EEF1B2

Weak evidence from HITS-CLIP, PMID 27418678 (1):
- KPNA4 (karyopherin subunit alpha 4)

Weak evidence from PAR-CLIP, PMID 20371350 (6):
ACVR2A, ADO, FTH1, PAWR, SECISBP2L, SPIN4

Weak evidence from PAR-CLIP, PMID 21572407 (24):
- FHIP2A (FHF complex subunit HOOK interacting protein 2A)
- IREB2 (iron responsive element binding protein 2)
- ARID5B (AT-rich interaction domain 5B)
- ZNF138 (zinc finger protein 138)
- PCMTD1 (protein-L-isoaspartate (D-aspartate) O-methyltransferase domain containing 1)
- CSNK2A1 (casein kinase 2 alpha 1)
- ZNF260 (zinc finger protein 260)
- CBFB (core-binding factor subunit beta)
- ARHGAP11A (Rho GTPase activating protein 11A)
- LCOR (ligand dependent nuclear receptor corepressor)
- CALM1 (calmodulin 1)
- SLC5A3 (solute carrier family 5 member 3)
- PMAIP1 (phorbol-12-myristate-13-acetate-induced protein 1)
- NUCKS1 (nuclear casein kinase and cyclin dependent kinase substrate 1)
- CRNKL1 (crooked neck pre-mRNA splicing factor 1)
- PCMT1 (protein-L-isoaspartate (D-aspartate) O-methyltransferase)
- CDCA4 (cell division cycle associated 4)
- ENPP5 (ectonucleotide pyrophosphatase/phosphodiesterase family member 5)
- LAMTOR3 (late endosomal/lysosomal adaptor, MAPK and MTOR activator 3)
- RIMOC1 (RAB7A interacting MON1-CCZ1 complex subunit 1)
- PRUNE2 (prune homolog 2 with BCH domain)
- ABHD2 (abhydrolase domain containing 2, acylglycerol lipase)
- ELOVL5 (ELOVL fatty acid elongase 5)
- HOXA3 (homeobox A3)

Weak evidence from PAR-CLIP, PMID 22012620 (5):
ANXA11, CLCN3, MCMBP, SNTB2, ZNF253

Weak evidence from PAR-CLIP, PMID 22100165 (7):
- HS3ST1 (heparan sulfate-glucosamine 3-sulfotransferase 1)
- MRPL3 (mitochondrial ribosomal protein L3)
- MTHFD1 (methylenetetrahydrofolate dehydrogenase, cyclohydrolase and formyltetrahydrofolate synthetase 1)
- PCDH9 (protocadherin 9)
- PEX2 (peroxisomal biogenesis factor 2)
- PURB (purine rich element binding protein B)
- SLC38A1 (solute carrier family 38 member 1)

Weak evidence from PAR-CLIP, PMID 22291592 (1):
- ABCB7 (ATP binding cassette subfamily B member 7)

Weak evidence from PAR-CLIP, PMID 23446348 (5):
MAP3K21 NDUFA12 TOMM5 PSMG2 PPM1A

Weak evidence from PAR-CLIP, PMID 23592263 (12):
FBXW7 CAVIN1 GID4 KREMEN1 FYTTD1 BICD2 LATS2 CDKN1B PLA2G2F NUP155 VMA21 AKIRIN1

Weak evidence from PAR-CLIP, PMID 24398324 (3):
- PTBP2 (polypyrimidine tract binding protein 2)
- PLEKHA1 (pleckstrin homology domain containing A1)
- PSMD7 (proteasome 26S subunit, non-ATPase 7)

Weak evidence from PAR-CLIP, PMID 26701625 (2):
- SLC7A5 (solute carrier family 7 member 5)
- SIAH2 (siah E3 ubiquitin protein ligase 2)

Weak evidence from PAR-CLIP, PMID 27292025 (2):
IPO7, SPRYD4

microRNA: hsa-miR-548ag
